Operon: allS
Species: Escherichia coli K-12 MG1655
Database: RegulonDB 14.5
Location: 531295-532221, reverse strand
Promoter sequences: the transcription start is the capital letter

Genes in order:
1. allS (b0504): DNA-binding transcriptional activator AllS

Transcription units:
- allS, from promoter allSp, start -79 from allS, sequence acatcaatacaaaagttggaatatttttccaaaactagatttagtccacaaattgaacagGgttatcatgtaaaaatactg; repressed by AllR-allantoin. Weak evidence, PMID 12460564.
